Tilbroquinol Drug Metabolism (SMP0130831, PW132499)

Organism: Homo sapiens
Category: Metabolite Pathway / Metabolic

Summary
Tilbroquinol is a drug that is not metabolized by the human body as determined by current research and biotransformer analysis. Tilbroquinol passes through the liver and is then excreted from the body mainly through the kidney.

Proteins
Solute carrier organic anion transporter family member 1B1 (SLCO1B1, Q9Y6L6)

Compounds and other labels in the diagram
Liver

References
PMID 29126136, PMID 10358072, PMID 10601278, PMID 10644574